TULP4 (tubby like protein 4)
Signalling relations curated in SPIKE. Organism: Homo sapiens.

Interacts with: NCOA1 [PMID 17474147]; ABL1 [PMID 17474147]; FYN [PMID 17474147]; MTTP [PMID 17474147]; PIK3R1 [PMID 17474147]; SLK [PMID 17474147]; SRC [PMID 17474147]